FST (Homo sapiens): relations recorded in Comparative Toxicogenomics Database
Pathway Commons computed the links between genes from records about chemicals. Many just mean that two genes share a chemical or a treatment in the cited papers.

FST controls expression of BGLAP [PMID 23589129]; CLEC3B [PMID 23589129]; SMAD7 [PMID 23589129].
FST has its expression controlled by AHR; ESR2 [PMID 19059307]; INS [PMID 28628672]; NOG [PMID 27188386]; PPARA [PMID 19710929].
FST has its state changed by ABCC1 [PMID 12018890, 23052202, 26598702]; AQP9 [PMID 15336539, 16968895, 19100828, 23563754, 25953102, 26598702]; CSF3 [PMID 22940758, 26598702]; SLC2A1 [PMID 17064664, 26598702].
FST is affected by 1-Hydroxypyrene [PMID 31228248]; 17beta-estradiol [PMID 14699072, 16298037, 19484750, 23144751, 31646340, 32145629]; 2,3,7,8-tetrachlorodibenzodioxine [PMID 11007951, 16083274, 17586704, 19770486, 19933214, 20106945 and 4 more]; 3-Hydroxybenzo[a]pyrene [PMID 31228248]; 3-Nitrobenzanthrone [PMID 34036453]; 3-isobutyl-1-methyl-7H-xanthine [PMID 28628672]; 5-aza-2'-deoxycytidine [PMID 16367923, 27915011]; Archazolid B [PMID 25218289]; Arsenic Trioxide [PMID 26598702]; Copper [PMID 20971185]; Lactic Acid [PMID 30851411]; N(alpha)-methyl-L-tryptophan [PMID 31054353]; N-Nitrosopyrrolidine [PMID 32234424]; O-methyleugenol [PMID 32234424]; Resveratrol [PMID 17257620, 25888808]; Vitamin E [PMID 19244175]; aflatoxin B1 [PMID 21641981, 27153756, 32234424]; all-trans-retinoic acid [PMID 16604517, 21934132]; arsenite(3-) [PMID 15894712, 23974009, 31646340]; atrazine [PMID 18585445]; azathioprine [PMID 22623647]; benzo[a]pyrene [PMID 15894712, 19770486, 20106945, 21569818, 21632981, 21839799 and 6 more]; benzo[a]pyrene diol epoxide I [PMID 19150397, 26238291]; bis(2-chloroethyl) sulfide [PMID 25102026]; bisphenol A [PMID 20170705, 25181051, 28628672, 29275510, 30903817, 32145629 and 1 more].
FST is affected by bisphenol F [PMID 28628672]; butan-1-ol [PMID 29432896]; cadmium atom [PMID 24376830, 31646340]; calcitriol [PMID 23589129]; chloropicrin [PMID 26352163, 28476498]; cisplatin [PMID 21858171, 27392435, 27594783]; copper(II) sulfate [PMID 19549813]; crocidolite asbestos [PMID 18687144, 24160326, 25351596, 25757056, 29523930]; cycloheximide [PMID 11007951]; cyclosporin A [PMID 25562108, 27989131]; dexamethasone [PMID 28628672]; dicrotophos [PMID 28302478]; diethylstilbestrol [PMID 36621641]; dioxygen [PMID 24236059, 26516004, 27103661]; dorsomorphin [PMID 27188386]; doxorubicin [PMID 29803840]; entinostat [PMID 27188386]; ethanol [PMID 29432896]; formaldehyde [PMID 27664576, 28621308]; fulvestrant [PMID 16298037, 31646340]; genistein [PMID 26865667]; geraniol [PMID 27683099]; hydralazine [PMID 17183730]; hydrogen peroxide [PMID 18687144]; indometacin [PMID 28628672].
FST is affected by isobutanol [PMID 29432896]; isoflavones [PMID 16365062]; leflunomide [PMID 28988120]; methylisothiazolinone [PMID 31629900]; methylmercury chloride [PMID 23179753, 26272509, 27188386, 28001369, 34089799]; ozone [PMID 23033980]; paracetamol [PMID 21420995, 33387578]; phenethyl isothiocyanate [PMID 26678675]; phenobarbital [PMID 19159669, 19162173]; pirinixic acid [PMID 19710929]; piroxicam [PMID 21858171]; poly(ethylene glycol) [PMID 24888373]; raloxifene hydrochloride [PMID 14699072, 19059307]; silicon dioxide [PMID 25895662]; sodium dodecyl sulfate [PMID 31734321]; sunitinib [PMID 31533062]; tamoxifen [PMID 14699072, 16298037, 19059307]; temozolomide [PMID 31758290]; testosterone [PMID 33359661]; trichostatin A [PMID 24935251, 26272509, 27188386]; triclosan [PMID 30510588]; troglitazone [PMID 19140230, 28973697]; urethane [PMID 28818685]; valproic acid [PMID 17183730, 17292431, 17963808, 23179753, 24383497, 25979313 and 4 more].